A KEGG ortholog group

Functional classification:
  KEGG Orthology (KO) > Not Included in Pathway or Brite > Unclassified: metabolism > Carbohydrate metabolism

The ortholog described above: catabolite repression HPr-like protein
KEGG ortholog K11184
Symbol: chr, crh

Genes in model organisms:
  Bacillus subtilis subsp. subtilis 168: crh

Cross-references:
  COG: COG1925

References:
  Galinier A et al. The Bacillus subtilis crh gene encodes a HPr-like protein involved in carbon catabolite repression. Proc Natl Acad Sci U S A 94:8439-44 (1997) PMID:9237995
  Schumacher MA et al. Phosphoprotein Crh-Ser46-P displays altered binding to CcpA to effect carbon catabolite regulation. J Biol Chem 281:6793-800 (2006) PMID:16316990
